glucagon
Type: peptide, approved drug

Targets:
- GLP-1 receptor [GLP1R] (agonist, full agonist; pKi 6.9-7.0; human; PMID 15528268)
- glucagon receptor [GCGR] (agonist, full agonist, selective; pEC50 9.0; human; PMID 4305077)